paraherquamide biosynthetic gene cluster (FunBGCs FBGC00361)

Organism: Penicillium fellutanum ATCC 20841
Core enzymes: NRPS, PT (DMATS), PT (DMATS), PT (DMATS)

Genes, in cluster order
- phqA (AGA37268.1): DMATS-type prenyltransferase PhqA
- phqB (AGA37269.1): nonribosomal peptide synthetase PhqB
- phqC (AGA37270.1): 2OG-Fe(II)-dependent dioxygenase PhqC
- phqD (AGA37271.1): pyrroline-5-carboxylate reductase PhqD
- phqE (AGA37272.1): short-chain dehydrogenase/reductase/Diels-Alderase PhqE
- phqF (AGA37273.1): major facilitator superfamily transporter PhqF
- phqG (AGA37274.1): short-chain dehydrogenase/reductase PhqG
- phqH (AGA37275.1): FAD-linked oxidoreductase PhqH
- phqI (AGA37276.1): DMATS-type prenyltransferase PhqI
- phqJ (AGA37277.1): DMATS-type prenyltransferase PhqJ
- phqK (AGA37278.1): FAD-dependent monooxygenase PhqK
- phqL (AGA37279.1): cytochrome P450 monooxygenase PhqL
- phqM (AGA37280.1): cytochrome P450 monooxygenase PhqM
- phqN (AGA37281.1): methyltransferase PhqN
- phqO (AGA37282.1): cytochrome P450 monooxygenase PhqO

References: PMID 23213353, doi:10.1039/C2MD20029E